MNXR201612: reaction in the MetaNetX namespace

Reaction: guanosine (MNXM1103400) + NAD(+) (MNXM8) = H(+) (MNXM1) + nicotinamide (MNXM216) + N(2)-(ADP-D-ribosyl)-guanosine (MNXM746809)
Mass and charge balanced.
Compounds:
- guanosine (MNXM1103400; chebi:16750), C10H13N5O5, charge 0, SMILES NC1=NC2=C(N=CN2[C@@H]2O[C@H](CO)[C@@H](O)[C@H]2O)C(=O)N1
- NAD(+) (MNXM8; chebi:57540), C21H26N7O14P2, charge -1, SMILES NC(=O)C1=CC=C[N+]([C@@H]2O[C@H](COP(=O)([O-])OP(=O)([O-])OC[C@H]3O[C@@H](N4C=NC5=C4N=CN=C5N)[C@H](O)[C@@H]3O)[C@@H](O)[C@H]2O)=C1
- H(+) (MNXM1; mnx:PROTON), H, charge 1, SMILES [H+]
- nicotinamide (MNXM216; chebi:17154), C6H6N2O, charge 0, SMILES NC(=O)C1=CC=CN=C1
- N(2)-(ADP-D-ribosyl)-guanosine (MNXM746809; chebi:142714), C25H32N10O18P2, charge -2, SMILES NC1=NC=NC2=C1N=CN2[C@@H]1O[C@H](COP(=O)([O-])OP(=O)([O-])OC[C@H]2OC(NC3=NC4=C(N=CN4[C@@H]4O[C@H](CO)[C@@H](O)[C@H]4O)C(=O)N3)[C@H](O)[C@@H]2O)[C@@H](O)[C@H]1O

The same reaction in each source database:
- Rhea 71643: guanosine + NAD(+) = N(2)-(ADP-D-ribosyl)-guanosine + nicotinamide + H(+)
